Thermodynamics of the reactions of triose-phosphate isomerase (EC 5.3.1.1), NIST TECRDB

D-glyceraldehyde 3-phosphate(aq) = glycerone phosphate(aq)
  Veech R.L.; Raijman L.; Dalziel K.; Krebs H.A.; Biochem. J.; 115 837 (1969). Method: spectrophotometry. Buffer: sodium phosphate (0.010 mol dm-3).
  - K' 22, T 311.15 K, pH 7, I 0.25 M, rating A
D-glyceraldehyde 3-phosphate(aq) = glycerone phosphate(aq)
  Lim W.A.; Raines R.T.; Knowles J.R.; Biochemistry; 27 1158 (1988). Method: enzymatic assay and spectrophotometry; NMR. Buffer: triethanolamine (0.1 mol dm-3).
  - K' 22, T 303.15 K, pH 7.6, rating B
D-glyceraldehyde 3-phosphate(aq) = glycerone phosphate(aq)
  Meyerhof O.; Oesper P.; J. Biol. Chem.; 170 1 (1947). Method: chemical analysis and polarimetry. Buffer: barbital + acetate.
  - K' 17, T 298.15 K, pH 8, rating C
D-glyceraldehyde 3-phosphate(aq) = glycerone phosphate(aq)
  Krietsch W.K.G.; Methods Enzymol.; 41 434 (1975). Method: spectrophotometry. Buffer: triethanolamine (0.093 mol dm-3) + HCl.
  - K' 19, T 298.15 K, pH 7.5, rating C
D-glyceraldehyde 3-phosphate(aq) = glycerone phosphate(aq)
  Meyerhof O.; Junowicz-Kocholaty R.; J. Biol. Chem.; 149 71 (1943). Method: chemical analysis and polarimetry.
  - K' 24, T 303.15 K, pH 7, rating C
  - K' 25, T 333.15 K, pH 7, rating C
  - K' 21, T 312.15 K, pH 7, rating C
D-glyceraldehyde 3-phosphate(aq) = glycerone phosphate(aq)
  Oesper P.; Meyerhof O.; Arch. Biochem. Biophys.; 27 223 (1950). Method: spectrophotometry. Buffer: barbital + acetate.
  - K' 22, T 311.15 K, pH 7.3, rating C
D-glyceraldehyde 3-phosphate(aq) = glycerone phosphate(aq)
  Burton P.M.; Waley S.G.; Biochim. Biophys. Acta; 151 714 (1968). Method: enzymatic assay. Buffer: triethanolamine (0.021 mol dm-3).
  - K' 22, T 298.15 K, pH 7.8, rating C